Organism: Homo sapiens

Receptors in cell-cell communication lists:
ENG (Endoglin): listed by Cellinker (via LIANA)

Ligand: RGS19
Protein name: Regulator of G protein signaling 19